MNXR165302: sucrose-3-lauroyl-4-isovaleroyl-3'-isovaleoryltransferase

Reaction: 3-methylbutanoyl-CoA (MNXM1363975) + 3-dodecanoyl-4-(3-methylbutanoyl)sucrose (MNXM683058) = 3-dodecanoyl-3',4-di(3-methylbutanoyl)sucrose (MNXM683059) + CoA (MNXM727276)
Mass and charge balanced.
Compounds:
- 3-methylbutanoyl-CoA (MNXM1363975; chebi:57345), C26H40N7O17P3S, charge -4, SMILES CC(C)CC(=O)SCCNC(=O)CCNC(=O)[C@H](O)C(C)(C)COP(=O)([O-])OP(=O)([O-])OC[C@H]1O[C@@H](N2C=NC3=C2N=CN=C3N)[C@H](O)[C@@H]1OP(=O)([O-])[O-]
- 3-dodecanoyl-4-(3-methylbutanoyl)sucrose (MNXM683058; metacycM:CPD-19027), C29H52O13, charge 0, SMILES CCCCCCCCCCCC(=O)O[C@@H]1[C@@H](O)[C@@H](O[C@]2(CO)O[C@H](CO)[C@@H](O)[C@@H]2O)O[C@H](CO)[C@H]1OC(=O)CC(C)C
- 3-dodecanoyl-3',4-di(3-methylbutanoyl)sucrose (MNXM683059; metacycM:CPD-19047), C34H60O14, charge 0, SMILES CCCCCCCCCCCC(=O)O[C@@H]1[C@@H](O)[C@@H](O[C@]2(CO)O[C@H](CO)[C@@H](O)[C@@H]2OC(=O)CC(C)C)O[C@H](CO)[C@H]1OC(=O)CC(C)C
- CoA (MNXM727276; chebi:57287), C21H32N7O16P3S, charge -4, SMILES CC(C)(COP(=O)([O-])OP(=O)([O-])OC[C@H]1O[C@@H](N2C=NC3=C2N=CN=C3N)[C@H](O)[C@@H]1OP(=O)([O-])[O-])[C@@H](O)C(=O)NCCC(=O)NCCS
EC numbers: 2.3.1

The same reaction in each source database:
- MetaCyc RXN18C3-35 (sucrose-3-lauroyl-4-isovaleroyl-3'-isovaleoryltransferase): 3-dodecanoyl-4-(3-methylbutanoyl)sucrose + 3-methylbutanoyl-CoA => 3-dodecanoyl-3',4-di(3-methylbutanoyl)sucrose + coenzyme A
